Organism: Bacillales
Source: RegPrecise 3
Regulator type: Transcription factor
Regulation mode: repressor
Genomes: Oceanobacillus iheyensis HTE831 (6 genes); Bacillus subtilis subsp. subtilis str. 168 (5 genes); Bacillus halodurans C-125 (4 genes); Bacillus licheniformis DSM 13 (5 genes); Paenibacillus sp. JDR-2 (4 genes)
Most common sites: CAAAAAATAACAAAAATAA, CAAAAATAAACAAAAACGA, CAAAATAAAACAAAAATAA, CAAAAATAAACAAACAAAA, CAAAAATAAACAAACATGT, CAAACAAAAACAAATCTAA

Regulated gene orthologs, most conserved first:
- rhaB (Rhamnulokinase (EC 2.7.1.5)): 5 of 5 genomes (OB0495, BSU31200, BH1551, BLi03558, Pjdr2_3538)
- rhaEW (Rhamnulose-1-phosphate aldolase (EC 4.1.2.19) / lactaldehyde dehydrogenase (EC 1.2.1.22)): 4 of 5 genomes (BSU31220, BH1550, BLi03561, Pjdr2_3540)
- rhaR (Transcriptional regulator of rhamnose utilization, DeoR family): 4 of 5 genomes (BSU31210, BH1553, BLi03557, Pjdr2_3763)
- rhaA (L-rhamnose isomerase (EC 5.3.1.14)): 3 of 5 genomes (BSU31180, BH1552, Pjdr2_3539)
- rhaM (L-rhamnose mutarotase): 2 of 5 genomes (OB0493, BSU31190)
- rhaY (Predicted L-rhamnose permease RhaY): 1 of 5 genomes (OB0494)
- rhaD (Rhamnulose-1-phosphate aldolase (EC 4.1.2.19)): 1 of 5 genomes (OB0497)
- rhaM2 (L-rhamnose mutarotase, alternative): 1 of 5 genomes (BLi03560)
- rhaI (Alternative L-rhamnose isomerase RhaI (EC 5.3.1.14)): 1 of 5 genomes (BLi03559)

Regulog: RhaR - Bacillales
Biological process: Rhamnose utilization
Effector: Rhamnulose-1-phosphate
Regulator family: DeoR
